Purine-induced signaling pathway involves the activation of P1 adenosine and P2 purinergic receptors and purine hydrolysis by ectonucleotidases
New insights into purinergic receptor signaling in neuronal differentiation, neuroprotection, and brain disorders. Paromita Majumder, et al. Purinergic Signal. 2007 Sep;3(4):317-331. PMC2072925, Fig. 1

Purine-induced signaling pathway involves the activation of P1 adenosine and P2 purinergic receptors and purine hydrolysis by ectonucleotidases. The scheme demonstrates purinergic receptor activity present in glia-glia, neuron-glia, and neuron-neuron interaction during neurogenesis as well as in the metabolism of the adult brain

Candidate Homo sapiens genes, from OCR of the figure and alias matching: WDTC1, MFAP1, RASA1
